2-S-cysteinyldopa (cpd32251) in ModelSEED biochemistry

formula C12H16N2O6S, charge 0, mass 316.328; SMILES [NH3+][C@@H](CSc1c(C[C@H]([NH3+])C(=O)[O-])ccc(O)c1O)C(=O)[O-]; InChIKey IAGPESOLVJAEAG-BQBZGAKWSA-N

MetaCyc CPD-20260

Formed in:
- L-Cysteine + Dopaquinone <=> 2-S-cysteinyldopa (rxn46118)
Consumed in:
- Dopaquinone + 2-S-cysteinyldopa <=> L-Dopa + 2-S-cysteinyldopaquinone (rxn42683)